Protein complexes predicted from mass spectrometry experiments, hu.MAP 3.0, confidence level 6 of 6 (1 is the highest)
Organism: Homo sapiens

Complex 15290.1: PRDM2, RIOK2
Complex 15291.1: CRAT, VAV2, SHC2, GTPBP3, ECHDC3, RASL10B, SARDH
Complex 15292.1: ICMT, CD3G, PET100, HK1, GCK, HK2, HK3, HKDC1, ZNF836, PPM1E
Complex 15293.1: PET100, ZNF836
Complex 15294.1: OR6C4, TSPAN18, ST6GALNAC4
Complex 15295.1: MYL3, MYH9, PPIA, MYH14, SYNPO, FBXO40
Complex 15296.1: TBX3, HNRNPLL, FAM120B, LANCL2
Complex 15297.1: OBSL1, GCHFR, CAMKK2
Complex 15298.1: FYN, CLDN20, ACTA1, RAD51, DMC1, FAM135B
Complex 15299.1: CFP, B3GLCT, ADAMTS13, ADAMTSL1, ADAMTS18, CRTAC1
Complex 15300.1: ARHGAP27, ARHGAP12, SHANK3
Complex 15301.1: FANCC, FANCB, FANCL
Complex 15302.1: HCN3, HCN4
Complex 15303.1: RGS12, RAP1GAP, RAP1GAP2
Complex 15304.1: MT-ND3, TRIT1
Complex 15305.1: COL9A3, COL9A2, COLGALT2, DOK1, VPS33B, VIPAS39
Complex 15306.1: XKR4, QNG1
Complex 15307.1: NCR3, PI15, LY86, GLA, CFC1, VCAN, PRG2, LIPA, MMP15, SLURP1, MFAP4, PRSS12, IL5RA, MELK, B4GALNT3, VWA1, PLA2G15, BCAN, SEMA3C, SIRPD, MINPP1, LAMC3
Complex 15308.1: NFKBIE, FLCN, AGAP3, TANC2, AGAP1
Complex 15309.1: OGN, C8orf34, ASB7
Complex 15310.1: BOP1, WDR89, SIGLEC7
Complex 15311.1: PALM3, PEPD, CD69, PPP1R16A
Complex 15312.1: TM7SF2, SCN9A, ORMDL2, NIPAL1, ORMDL3, CRELD1, MGST2, ALG8, TMEM120A, TMEM38B, TMEM14C
Complex 15313.1: CDCP2, EDEM1
Complex 15314.1: LRP3, ZNF865, OC90, ZNF77, ZNF101
Complex 15315.1: ANO9, CRYZL1, IL6R, ANO4, PPP1R21, GATD1, TCP10L, TBCK, TRIB3, PLXNA4, FERRY3, PLA2G2D
Complex 15316.1: CACNA1F, KCNJ6, MB21D2, RBM46, REV1
Complex 15317.1: ZBTB39, AOPEP, FAM86B1, Q9NVL1
Complex 15318.1: AKAP6, SPANXN3, CST9, PCP2, TMEM38A
Complex 15319.1: SCHIP1, SCN5A, FGF13, KLF12
Complex 15320.1: YJEFN3, ZBTB16, CORO6, EID2, EID2B, PHAF1, BCAS3, MAGEE1, BCL2L10
Complex 15321.1: RBFOX3, ATP1A2, LIMK1, SACK1F
Complex 15322.1: CDON, NCR3LG1, C18orf32, SEC14L1, SLC2A13
Complex 15323.1: BMAL1, CLOCK, PDE6A, PDE6B, KHDC4, TDRD9, BMAL2, DHTKD1, NPAS2, CIPC, MSRA
Complex 15324.1: OXT, VHL, RETNLB
Complex 15325.1: MAP1A, IFIT1B
Complex 15326.1: ZNF17, LTBP2, ZNF260, ZNF628, ZKSCAN2, ZNF497, ZNF775, ZNF594, ZNF607, ZNF251
Complex 15327.1: KNDC1, DYRK1B
Complex 15328.1: KCNA10, SV2C, OR2G6, MINDY1
Complex 15329.1: KRT14, KRT6B, KRT16, KRT3, KRT6C, KRT76, KRT77, KRT78
